Adenosylcobalamin biosynthesis in Citrobacter freundii

Class: Cofactor biosynthesis

Member: Corrinoid adenosyltransferase PduO, gene pduO, UniProt B1VB74
  cob(I)alamin-[corrinoid adenosyltransferase] + ATP = apo-[corrinoid adenosyltransferase] + adenosylcob(III)alamin + triphosphate [RHEA:56796]
  Cofactors: heme b, Mg(2+)
  Location: Bacterial microcompartment
  Evidence for the pathway: curator inference
Member: L-threonine kinase, gene pduX, UniProt B1VB82, EC 2.7.1.177
  L-threonine + ATP = O-phospho-L-threonine + ADP + H(+) [RHEA:33707]
  Location: Cytoplasm
  Evidence for the pathway: curator inference

Sub-pathway: adenosylcobalamin from cob(II)yrinate a,c-diamide
Step 2 of 7: Corrinoid adenosyltransferase, UniProt P45515, EC 2.5.1.17
  2 cob(II)yrinate a,c diamide + reduced [electron-transfer flavoprotein] + 2 ATP = 2 adenosylcob(III)yrinate a,c-diamide + 2 triphosphate + oxidized [electron-transfer flavoprotein] + 3 H(+) [RHEA:11528]
  2 cob(II)alamin + reduced [electron-transfer flavoprotein] + 2 ATP = 2 adenosylcob(III)alamin + 2 triphosphate + oxidized [electron-transfer flavoprotein] + 3 H(+) [RHEA:28671]
  Location: Cytoplasm
